Pcdhga2 (MGI:MGI:1935214)
Organism: Mus musculus
Type: Gene Ontology causal activity model

Annotated activities:
- Pcdhga2 has no recorded molecular function [no data found: GO_REF:0000015]
Other statements:
- Pcdhga2 (located in membrane) [direct assay: PMID 15347688]